Relations of Homo sapiens DLGAP1-AS1 in Comparative Toxicogenomics Database, through Pathway Commons
Pathway Commons computed the links between genes from records about chemicals. Many just mean that two genes share a chemical or a treatment in the cited papers.

DLGAP1-AS1 has its expression controlled by NOG [PMID 27188386].
DLGAP1-AS1 is affected by 17beta-estradiol [PMID 31614463]; benzo[a]pyrene [PMID 32234424]; bisphenol A [PMID 29275510]; cisplatin [PMID 27392435]; cyclosporin A [PMID 27989131]; dorsomorphin [PMID 27188386]; entinostat [PMID 27188386]; fipronil [PMID 28991164]; methylmercury chloride [PMID 28001369]; nickel atom [PMID 23195993]; nickel sulfate [PMID 22714537]; paracetamol [PMID 21420995]; phenylmercury acetate [PMID 26272509, 27188386]; sodium arsenite [PMID 25879800, 34032870]; sunitinib [PMID 31533062]; valproic acid [PMID 25979313, 27188386, 28001369].